A biosynthetic gene cluster
Organism: Acremonium egyptiacum (NCBI taxon 749675)
Biosynthetic class: terpene
Locus: LC406757.1
Annotation: completeness unknown, quality questionable.

Genes, in cluster order
- ascJ (BBF25320.1; 296 aa, - strand): dehydrogenase. predicted role: biosynthetic, additional
- ascI (BBF25321.1; 384 aa, + strand): terpene cyclase
- ascH (BBF25322.1; 512 aa, + strand): cytochrome P450 monooxygenase. predicted role: biosynthetic, additional; domains p450

References: PMID 30952781, doi:10.1002/ijc.24259

This cluster makes ascofuranone (MIBiG BGC0001924).

Compounds
- ascofuranone: also called Ascofranone, Ascofuranon; C23H29ClO5, 420.1704 Da; SMILES CC1=C(C(=C(C(=C1Cl)O)C/C=C(\C)/CC/C=C(\C)/[C@@H]2CC(=O)C(O2)(C)C)O)C=O; bioactivity: cytotoxic, inhibitor at 10.0 micromolar; database ids pubchem:6434242